MNXR110680: abscisic-aldehyde:oxygen oxidoreductase

Reaction: 2-cis-(+)-abscisic aldehyde + O2 + H2O = H(+) + 2-cis-(+)-abscisate + H2O2
Mass and charge balanced.
Compounds:
- 2-cis-(+)-abscisic aldehyde (MNXM1998; chebi:31157), C15H20O3, charge 0, SMILES CC1=CC(=O)CC(C)(C)[C@@]1(O)/C=C/C(C)=C\C=O
- O2 (MNXM735438; chebi:15379), O2, charge 0, SMILES O=O
- H2O (WATER; mnx:WATER), H2O, charge 0, SMILES [H]O[H]
- H(+) (MNXM1; mnx:PROTON), H, charge 1, SMILES [H+]
- 2-cis-(+)-abscisate (MNXM725931; chebi:37569), C15H19O4, charge -1, SMILES CC1=CC(=O)CC(C)(C)[C@@]1(O)/C=C/C(C)=C\C(=O)[O-]
- H2O2 (MNXM732620; chebi:16240), H2O2, charge 0, SMILES [H]OO[H]
EC numbers: 1.2.3.14 (abscisic-aldehyde oxidase)

The same reaction in each source database:
- KEGG R06957 (abscisic-aldehyde:oxygen oxidoreductase): Abscisic aldehyde + H2O + Oxygen <=> Abscisate + Hydrogen peroxide
- MetaCyc 1.2.3.14-RXN: (+)-cis-abscisic aldehyde + H2O + dioxygen => H+ + 2-cis-abscisate + hydrogen peroxide
- Rhea 20529: 2-cis-(+)-abscisic aldehyde + O2 + H2O = 2-cis-(+)-abscisate + H2O2 + H(+)
- SABIO-RK 8453: H2O + O2 + Abscisic aldehyde = H2O2 + Abscisate
- ModelSEED rxn04766 (abscisic-aldehyde:oxygen oxidoreductase; AAO3; AOd; AOdelta; R06957; abscisic aldehyde oxidase; abscisic-aldehyde oxidase): H2O + O2 + Abscisic aldehyde = H2O2 + H+ + (-)-ABA
